carbon dioxide concentrating mechanism protein CcmL
KEGG ortholog K08697
Symbol: ccmL

Functional classification
KEGG Orthology (KO) > Not Included in Pathway or Brite > Unclassified: metabolism > Carbohydrate metabolism

Genes in model organisms
Synechocystis sp. PCC 6803: ccmL

Cross-references
COG: COG4576

References
Tanaka S et al. Atomic-level models of the bacterial carboxysome shell. Science 319:1083-6 (2008) doi:10.1126/science.1151458
